Z-Z:*+*-O0+O1a:C1a-C1a
KEGG reaction class RC02518 (atom-type changes at the reaction centre, the different atoms and the matched atoms)

Substrate-product pairs
- Methaneselenol / Methylselenic acid

Reactions
- 2 NADPH + 2 H+ + Methylselenic acid <=> 2 NADP+ + 2 H2O + Methaneselenol (R09372)

Pathways
- Selenocompound metabolism (rn00450)

Orthologs
- thioredoxin reductase (NADPH) [EC:1.8.1.9] (K00384)
- thioredoxin reductase (NADPH) [EC:1.8.1.9] (K22182)
